Mitochondrial complex III antagonism leading to growth inhibition (1)
Adverse outcome pathway 286, AOP-Wiki

Events in order:
1. Molecular initiating event: Inhibition, Mitochondrial complex III [molecular level]
2. Key event: Decrease, Adenosine triphosphate pool [cellular level]
3. Key event: Decrease, Cell proliferation [cellular level]
4. Adverse outcome: Decrease, Growth [individual level]

Causal links:
- Inhibition, Mitochondrial complex III -> Decrease, Adenosine triphosphate pool (adjacent)
- Decrease, Adenosine triphosphate pool -> Decrease, Cell proliferation (adjacent)
- Decrease, Cell proliferation -> Decrease, Growth (adjacent)

Prototypical stressors: Antimycin A (CAS 1397-94-0)

Taxa (evidence): Lemna minor, Daphnia magna, Danio rerio
Life stages: Juvenile, Adult

Regulatory relevance (Decrease, Growth):
Growth is a regulatory relevant chronic toxicity endpoint for almost all organisms. Multiple OECD test guidelines have included growth either as a main endpoint of concern, or as an additional endpoint to be considered in the toxicity assessments. Relevant test guidelines include, but not only limited to:
-Test No. 201: Freshwater Alga and Cyanobacteria, Growth Inhibition Test
-Test No. 208: Terrestrial Plant Test: Seedling Emergence and Seedling Growth Test
-Test No. 211: Daphnia magna Reproduction Test
-Test No. 212: Fish, Short-term Toxicity Test on Embryo and Sac-Fry Stages
-Test No. 215: Fish, Juvenile Growth Test
-Test No. 221: Lemna sp. Growth Inhibition Test
-Test No. 228: Determination of Developmental Toxicity to Dipteran Dung Flies (Scathophaga stercoraria L. (Scathophagidae), Musca autumnalis De Geer (Muscidae))
-Test No. 241: The Larval Amphibian Growth and Development Assay (LAGDA)
-Test No. 407: Repeated Dose 28-day Oral Toxicity Study in Rodents
-Test No. 408: Repeated Dose 90-Day Oral Toxicity Study in Rodents
-Test No. 416: Two-Generation Reproduction Toxicity
-Test No. 422: Combined Repeated Dose Toxicity Study with the Reproduction/Developmental Toxicity Screening Test
-Test No. 443: Extended One-Generation Reproductive Toxicity Study
-Test No. 453: Combined Chronic Toxicity/Carcinogenicity Studies